Induction, Microvesicular fat leads to Formation, Liver fibrosis
Key event relationship 859, AOP-Wiki
Upstream event: Induction, Microvesicular fat
Downstream event: Formation, Liver fibrosis

Part of:
- Phospholipase A2 (LPLA2) inhibitors leading to hepatotoxicity (AOP 130)